Enzyme: caldopentamine synthase
EC 2.5.1.127
Class: Transferases > Transferring alkyl or aryl groups, other than methyl groups > Transferring alkyl or aryl groups, other than methyl groups (only sub-subclass identified to date)
Systematic name: S-adenosyl 3-(methylsulfanyl)propylamine:norspermine 3-aminopropyltransferase
Also called: long-chain polyamine synthase (ambiguous)

Reaction
S-adenosyl 3-(methylsulfanyl)propylamine + norspermine = S-methyl-5'-thioadenosine + caldopentamine

Reactions in KEGG
S-Adenosylmethioninamine + Norspermine <=> 5'-Methylthioadenosine + Caldopentamine + H+ (R11089)

Substrates
S-adenosyl 3-(methylsulfanyl)propylamine; norspermine

Products
S-methyl-5'-thioadenosine; caldopentamine

Comment
The enzyme, characterized from the thermophilic archaeon Hyperthermus butylicus, can also synthesize norspermine from norspermidine and thermospermine from spermidine (with lower activity). The long-chain polyamines stabilize double-stranded DNA at high temperatures. In contrast to EC 2.5.1.23, sym-norspermidine synthase and EC 2.5.1.126, norspermine synthase, this enzyme shows no activity with propane-1,3-diamine.

History
EC 2.5.1.127 created 2014

References
Knott JM. Biosynthesis of long-chain polyamines by crenarchaeal polyamine synthases from Hyperthermus butylicus and Pyrobaculum aerophilum. FEBS Lett 583:3519-24 (2009) PMID:19822146
